Organism: Arabidopsis thaliana
Source: PlantGSEA

Genes (24):
- SEU (SEUSS transcriptional co-regulator)
- ATX1 (homolog of anti-oxidant 1)
- SLK1 (SEUSS-like 1)
- RPN1A (26S proteasome regulatory subunit S2 1A)
- ARF8 (auxin response factor 8)
- VDD (VERDANDI)
- STY1 (Lateral root primordium (LRP) protein-like protein)
- ATSK12 (Protein kinase superfamily protein)
- MPK6 (MAP kinase 6)
- CEL2 (cellulase 2)
- SAP (Transducin/WD40 repeat-like superfamily protein)
- HDG2 (homeodomain GLABROUS 2)
- TOP1ALPHA (DNA topoisomerase I alpha)
- AGF2 (AT-hook protein of GA feedback 2)
- ARF6 (auxin response factor 6)
- BEL1 (POX (plant homeobox) family protein)
- HB-7
- FER (Malectin/receptor-like protein kinase family protein)
- SLK2 (SEUSS-like 2)
- FH (frataxin-like protein)
- INO (Plant-specific transcription factor YABBY family protein)
- ROXY1 (Thioredoxin superfamily protein)
- MPK3 (mitogen-activated protein kinase 3)
- RPN1B (26S proteasome regulatory subunit S2 1B)

Set: OVULE_PRIMORDIUM
PO:0000018 ovule primordium
Authors: TAIR workers
Collection: PO
